Organism: Edwardsiella ictaluri (strain 93-146)

Sub-pathway: 4-amino-4-deoxy-alpha-L-arabinose undecaprenyl phosphate from UDP-4-deoxy-4-formamido-beta-L-arabinose and undecaprenyl phosphate
Step 1 of 2: Undecaprenyl-phosphate 4-deoxy-4-formamido-L-arabinose transferase, gene arnC (NT01EI_1414), UniProt C5BDQ5, EC 2.4.2.53
  UDP-4-deoxy-4-formamido-beta-L-arabinose + di-trans,octa-cis-undecaprenyl phosphate = 4-deoxy-4-formamido-alpha-L-arabinopyranosyl di-trans,octa-cis-undecaprenyl phosphate + UDP [RHEA:27722]
  Location: Cell inner membrane; Multi-pass membrane protein
  Evidence for the pathway: by sequence model

Pathway: 4-amino-4-deoxy-alpha-L-arabinose undecaprenyl phosphate biosynthesis (glycolipid biosynthesis) in Edwardsiella ictaluri (strain 93-146).
